PRAMEF13 (Homo sapiens): relations recorded in Comparative Toxicogenomics Database

PRAMEF13 is affected by Arsenic Trioxide [PMID 25555879]; L-ascorbic acid [PMID 25555879].